A lipid-related gene of Rattus norvegicus (LIPID MAPS Proteome Database).

EC Number: 3.1.4.12
Summary: catalyzes the Mg2+ dependent hydrolysis of sphingomyelin to form N-acylsphingosine and choline phosphate; also has a lower activity for the hydrolysis of lyso-platelet activating factor to 1-alkylglycerol [RGD, Feb 2006]
Catalytic Activity: Sphingomyelin + H(2)O = N-acylsphingosine + phosphocholine.
Cofactor: Name=Mg(2+); Xref=ChEBI:CHEBI:18420;
Function: Converts sphingomyelin to ceramide. Hydrolyze 1-acyl-2- lyso-sn-glycero-3-phosphocholine (lyso-PC) and 1-O-alkyl-2-lyso- sn-glycero-3-phosphocholine (lyso-platelet-activating factor). The physiological substrate seems to be Lyso-PAF.
Pathway: Lipid metabolism; sphingolipid metabolism.
Similarity: Belongs to the neutral sphingomyelinase family
Subcellular Location: Membrane; Multi-pass membrane protein.
KEGG pathways: Metabolic pathways; Sphingolipid metabolism
Reactome pathways: Ceramide signalling; Glycosphingolipid metabolism; Metabolism; Metabolism of lipids and lipoproteins; p75 NTR receptor-mediated signalling; Signalling by NGF; Signal Transduction; Sphingolipid metabolism
GO function: metal ion binding (IEA); sphingomyelin phosphodiesterase activity (IDA)
GO process: ceramide biosynthetic process (IDA); intracellular signal transduction (IMP); response to mechanical stimulus (IMP)
GO component: caveola (IDA); integral component of membrane (IEA); membrane (IDA); plasma membrane (TAS)
Domains: Endonuclease/exonuclease/phosphatase

The entry described above is Smpd2, sphingomyelin phosphodiesterase 2, neutral membrane (Rattus norvegicus).